Radon
Mus musculus, Comparative Toxicogenomics Database, MeSH D011886

Radon results in increased expression of protein:
- Acta2, Cdh2, Snai1, Vim (PMID 32949624)
- Map1lc3b, Nfe2l2, Nqo1, Sqstm1 (PMID 33107683)

Radon results in increased cleavage of protein:
- Casp3 (PMID 33107683)

Radon results in increased expression of protein modified form:
- Mtor (PMID 32949624)

Radon results in decreased expression of mRNA:
- Ptgs2 (PMID 33107683)

Interactions in context:
- Melatonin inhibits the reaction [Radon results in increased cleavage of CASP3 protein] (PMID 33107683)
- Melatonin inhibits the reaction [Radon results in increased expression of MAP1LC3B protein] (PMID 33107683)
- Melatonin inhibits the reaction [Radon results in decreased expression of PTGS2 mRNA] (PMID 33107683)
- Melatonin inhibits the reaction [Radon results in increased expression of SQSTM1 protein] (PMID 33107683)

Effects on cell and tissue processes:
- Radon results in increased activation of protein kinase B activity, in Lung (PMID 32949624)
- Melatonin inhibits the reaction [Radon results in increased apoptotic process], in Lung (PMID 33107683)
- Radon results in increased apoptotic process, in Lung (PMID 33107683)
- Melatonin inhibits the reaction [[Radon affects ATP metabolic process] which results in decreased abundance of Adenosine Triphosphate], in Lung (PMID 33107683)
- Radon affects ATP metabolic process, in Lung (PMID 33107683)
- [Radon affects ATP metabolic process] which results in decreased abundance of Adenosine Triphosphate, in Lung (PMID 33107683)
- Radon affects glucose metabolic process, in Serum (PMID 36738820)
- [Radon affects glucose metabolic process] which results in increased abundance of Glucose, in Serum (PMID 36738820)
- Melatonin inhibits the reaction [Radon results in increased inflammatory response], in Lung (PMID 33107683)
- Radon results in increased inflammatory response, in Lung (PMID 33107683)
- Melatonin inhibits the reaction [[Radon affects lipid catabolic process] which results in increased abundance of Malondialdehyde], in Lung (PMID 33107683)
- Radon affects lipid catabolic process, in Lung (PMID 33107683)
- [Radon affects lipid catabolic process] which results in increased abundance of Malondialdehyde, in Lung (PMID 33107683)
- Radon results in increased lipid oxidation, in Lung (PMID 32949624)
- [Radon results in increased lipid oxidation] which results in increased abundance of Malondialdehyde, in Lung (PMID 32949624)
- Radon affects lipopolysaccharide metabolic process, in Serum (PMID 36738820)
- [Radon affects lipopolysaccharide metabolic process] which results in increased abundance of Lipopolysaccharides, in Serum (PMID 36738820)
- Melatonin inhibits the reaction [Radon affects mitochondrial DNA replication], in Lung (PMID 33107683)
- Radon affects mitochondrial DNA replication, in Lung (PMID 33107683)
- Radon results in increased negative regulation of superoxide dismutase activity, in Lung (PMID 32949624)
- Radon results in increased positive regulation of epithelial to mesenchymal transition, in Lung (PMID 32949624)
- Radon results in increased positive regulation of phosphatidylinositol 3-kinase signaling, in Lung (PMID 32949624)
- Melatonin inhibits the reaction [[Radon affects reactive oxygen species metabolic process] which results in increased abundance of Reactive Oxygen Species], in Lung (PMID 33107683)
- Radon affects reactive oxygen species metabolic process, in Lung (PMID 33107683)
- [Radon affects reactive oxygen species metabolic process] which results in increased abundance of Reactive Oxygen Species, in Lung (PMID 33107683)
- Melatonin inhibits the reaction [Radon affects regulation of mitochondrial membrane potential], in Lung, Mitochondria (PMID 33107683)
- Radon affects regulation of mitochondrial membrane potential, in Lung, Mitochondria (PMID 33107683)
- Radon affects short-chain fatty acid metabolic process, in Stomach (PMID 36738820)
- [Radon affects short-chain fatty acid metabolic process] which results in decreased abundance of Acetic Acid, in Stomach (PMID 36738820)
- [Radon affects short-chain fatty acid metabolic process] which results in decreased abundance of Butyric Acid, in Stomach (PMID 36738820)
- [Radon affects short-chain fatty acid metabolic process] which results in decreased abundance of Heptanoic Acids, in Stomach (PMID 36738820)
- [Radon affects short-chain fatty acid metabolic process] which results in decreased abundance of isobutyric acid, in Stomach (PMID 36738820)
- [Radon affects short-chain fatty acid metabolic process] which results in decreased abundance of isovaleric acid, in Stomach (PMID 36738820)
- [Radon affects short-chain fatty acid metabolic process] which results in decreased abundance of propionic acid, in Stomach (PMID 36738820)
- Radon affects triglyceride metabolic process, in Serum (PMID 36738820)
- [Radon affects triglyceride metabolic process] which results in decreased abundance of Triglycerides, in Serum (PMID 36738820)
